Reaction: di-trans,octa-cis-undecaprenyl diphosphate (MNXM1364683) [side 1] + Peptidoglycan subunit of Escherichia coli (MNXM4770) [side 2] = di-trans,octa-cis-undecaprenyl diphospho-[N-acetyl-alpha-D-glucosaminyl-(1->4)]-N-acetyl-alpha-D-muramoyl-L-alanyl-D-glutamyl-meso-2,6-diaminopimeloyl-D-alanyl-D-alanine (MNXM1370101) [side 1]
Not balanced or not checked. Transport between compartments.
Compounds:
- di-trans,octa-cis-undecaprenyl diphosphate (MNXM1364683; chebi:58405), C55H89O7P2, charge -3, SMILES CC(C)=CCC/C(C)=C/CC/C(C)=C/CC/C(C)=C\CC/C(C)=C\CC/C(C)=C\CC/C(C)=C\CC/C(C)=C\CC/C(C)=C\CC/C(C)=C\CC/C(C)=C\COP(=O)([O-])OP(=O)([O-])[O-]
- Peptidoglycan subunit of Escherichia coli (MNXM4770; biggM:peptido_EC)
- di-trans,octa-cis-undecaprenyl diphospho-[N-acetyl-alpha-D-glucosaminyl-(1->4)]-N-acetyl-alpha-D-muramoyl-L-alanyl-D-glutamyl-meso-2,6-diaminopimeloyl-D-alanyl-D-alanine (MNXM1370101; chebi:61388), C95H152N8O28P2, charge -4, SMILES CC(=O)N[C@H]1[C@H](O[C@H]2[C@H](O[C@H](C)C(=O)N[C@@H](C)C(=O)N[C@H](CCC(=O)N[C@@H](CCC[C@@H]([NH3+])C(=O)[O-])C(=O)N[C@H](C)C(=O)N[C@H](C)C(=O)[O-])C(=O)[O-])[C@@H](NC(C)=O)[C@@H](OP(=O)([O-])OP(=O)([O-])OC/C=C(/C)CC/C=C(/C)CC/C=C(/C)CC/C=C(/C)CC/C=C(/C)CC/C=C(/C)CC/C=C(/C)CC/C=C(/C)CC/C=C(\C)CC/C=C(\C)CCC=C(C)C)O[C@@H]2CO)O[C@H](CO)[C@@H](O)[C@@H]1O

The same reaction in each source database:
- ModelSEED: Undecaprenyl-diphospho-N-acetylmuramoyl--N-acetylglucosamine-L-ala-D-glu-meso-2-6-diaminopimeloyl-D-ala-D-ala [outside] = Bactoprenyl diphosphate [outside] + PeptidoglycansubunitofEscherichiacoli [inside]

Names: Peptidoglycan subunit synthesis; PPTGSe

Source identifiers: ModelSEED rxn13740
MetaNetX MNXR144875
